Text mining of the figure suggests these Homo sapiens genes: JAK2, STAT3, BAX, ALB

Caption: The mechanism of protection by BA against ATO-induced hepatotoxicity. ATO: arsenic trioxide-treated group; BA: baicalin alone group.
Paper: Protective effect of baicalin against arsenic trioxide-induced acute hepatic injury in mice through JAK2/STAT3 signaling pathway. Qianqian He, et al. Int J Immunopathol Pharmacol. 2022 Jan-Dec;36:20587384211073397. PMC8801635, F12
Pathway figure: Protective effect of baicalin against arsenic trioxide-induced acute hepatic injury in mice through JAK2/STAT3 signaling pathway
